Candidate Homo sapiens genes, from OCR of the figure and alias matching: SLC7A11, GSS, GPX4

Caption: Glucose and glutamine dependency in SLC7A11high cancers. Glutamine is the major precursor for glutamate. Glucose is the main supplier of 1) carbon for the TCA cycle and 2) NADPH for GSH production. Under normal conditions (green circle) SLC7A11high cells exchange higher amounts of glutamate with cystine. Large amounts of imported cystine are converted to cysteine for GSH production and ROS detoxification. However, higher export of glutamate leaves cells more dependent on glucose and/or glutamine to feed the TCA cycle and oxidative phosphorylation/mitochondrial respiration. Under glucose deprived conditions (red circle-right half), SLC7A11high cells lack the required levels of carbon. Higher cystine import via SLC7A11 leads to higher GSH synthesis and a glucose-deficiency induced depletion in NADPH. This results in ROS induction and enhanced cell death. Under glutamine deprived conditions (red circle-left half) in SLC7A11high cells, higher glutamate export results in depletion of intracellular glutamate which feeds into the TCA cycle. This drives enhanced import of glutamine and glutaminase activity to synthesize glutamate, resulting in glutamine dependency. Therefore, under glutamine starvation conditions, intracellular glutamate is inadequate to fuel the TCA cycle, leading to growth arrest. ROS, Reactive oxygen species; GSH, reduced glutathione; GSS, glutathione synthetase; GPX4, glutathione peroxidase 4; GR, glutathione reductase; GSSG, oxidized glutathione; PPP, pentose phosphate pathway; TCA cycle, tricarboxylic acid cycle; αKG, α-ketoglutarate; NADPH, nicotinamide adenine dinucleotide phosphate.
Paper: The Role of Cystine/Glutamate Antiporter SLC7A11/xCT in the Pathophysiology of Cancer. Nidhi Jyotsana, et al. Front Oncol. 2022;12:858462. PMC8904967, F2
Pathway figure: Cystine/Glutamate Antiporter SLC7A11/xCT in the Pathophysiology of Cancer
